Text mining of the figure suggests these Homo sapiens genes: WNT5A, ROCK2, PAK1, NOTCH1, DLK1, HES1, ABCG2, AN, NFYA, POLR3G, ALDH2, ABCB1, BMI1

Caption: The mechanisms underlying chemoresistance in lung CSCs. Extracellular Wnt5a initializes the Ca2+ pathway by interacting with Rho-kinase 2 (Rock2) and dishevelled on the membrane. Ca2+ then activates CamKII and protein kinase C (PKC), which induce nuclear factor kappa B (NF-κB)-mediated transcription of stemness-related genes and inhibit the transcription of apoptosis-related genes. Upon cisplatin treatment, Notch1 is upregulated in CSCs. Notch1 promotes stemness in a hairy and enhancer of split (HES1)-dependent manner and triggers cisplatin resistance by increasing ATP-binding cassette transporter G2 (ABCG2) and ABCB1. p21-activated kinase 1 (PAK1) activates the MEK/ERK signaling pathway in CSCs, followed by the elevated transcription of Gstp1 or activation of β-catenin signaling regulated by phosphorylation of GSK3β at Ser9, which leads to cisplatin resistance. Moreover, Yes1-associated transcriptional regulator (YAP1) and PI3K/AKT-induced PD-L1 are reported to cause cisplatin resistance. Euchromatic histone lysine methyltransferase (EHMT), which catalyzes the methylation of H3K9, is reduced in CSCs. Nuclear transcription factor Y subunit A (NFYA) is then recruited to DNA and initializes transcription of ALDH2, which results in paclitaxel resistance through RAS/RAF signaling. Several microRNAs (miRNAs), including miR-128, miR-129-5p, miR-26a-5p, miR-200, and let-7, impede chemoresistance in CSCs
Paper: Cancer stem cells: a target for overcoming therapeutic resistance and relapse. Shuo Zhang, et al. Cancer Biol Med. 2023 Dec 15;20(12). PMC10845928, F4
Pathway figure: Mechanisms underlying chemoresistance in lung CSCs
